AminoAcids MetPolyamineMetabolism in Plasmodium falciparum
Subsystem of Plata2010_P_falciparum_iTH366 (BioModels MODEL1007060000), a genome-scale metabolic model of Plasmodium falciparum. It holds 23 reactions and 12 genes.

1. formylmethionine_deformylase, EC 3.5.1.31
   N Formyl L methionine + H2O_H2O => Formate_CH1O2 + L Methionine  (cytosol)
   Genes: PFI0380c

2. methionine_adenosyltransferase, EC 2.5.1.6
   ATP_C10H12N5O13P3 + H2O_H2O + L Methionine => S Adenosyl L methionine + Phosphate_HO4P + Diphosphate_HO7P2  (cytosol)
   Genes: PFI1090w

3. Adenosylmethionine_decarboxylase, EC 4.1.1.50
   S Adenosyl L methionine + H_H => S Adenosylmethioninamine + CO2_CO2  (cytosol)
   Genes: PF10_0322

4. spermidine_synthase, EC 2.5.1.16
   S Adenosylmethioninamine + Putrescine_C4H14N2 => 5 Methylthioadenosine + H_H + Spermidine_C7H22N3  (cytosol)
   Genes: PF11_0301

5. adenosine_deaminase, EC 3.5.4.4
   5 Methylthioadenosine + H_H + H2O_H2O => 5 methylthioinosine + Ammonium_H4N  (cytosol)
   Genes: PF10_0289

6. purine-nucleoside_phosphorylase, EC 2.4.2.1
   5 methylthioinosine + Phosphate_HO4P => Hypoxanthine_C5H4N4O + 5 methylthio d ribose 1 phosphate  (cytosol)
   Genes: PFE0660c

7. MET_SLV
   5 methylthio d ribose 1 phosphate => L Methionine  (cytosol)

8. Methionine-tRNA_ligase, EC 6.1.1.10
   ATP_C10H12N5O13P3 + L Methionine + tRNA Met R => AMP_C10H12N5O7P + L Methionyl tRNA Met + Diphosphate_HO7P2  (cytosol)
   Genes: (PF10_0053) or (PF10_0340) or (PF14_0401)

9. methionyl-tRNA_formyltransferase, EC 2.1.2.9
   10 Formyltetrahydrofolate + L Methionyl tRNA Met => N Formylmethionyl tRNA + H_H + 5 6 7 8 Tetrahydrofolate  (cytosol)
   Genes: MAL13P1_67

10. Ornithine_decarboxylase, EC 4.1.1.17
   H_H + Ornithine_C5H13N2O2 => CO2_CO2 + Putrescine_C4H14N2  (cytosol)
   Genes: PF10_0322

11. adenosine_deaminase, EC 3.5.4.4
   Adenosine_C10H13N5O4 + H_H + H2O_H2O => Inosine_C10H12N4O5 + Ammonium_H4N  (cytosol)
   Genes: PF10_0289

12. purine-nucleoside_phosphorylase, EC 2.4.2.1
   Inosine_C10H12N4O5 + Phosphate_HO4P <=> Hypoxanthine_C5H4N4O + alpha D Ribose 1 phosphate  (cytosol)
   Genes: PFE0660c

13. purine-nucleoside_phosphorylase, EC 2.4.2.1
   Deoxyinosine_C10H12N4O4 + Phosphate_HO4P <=> 2 Deoxy D ribose 1 phosphate + Hypoxanthine_C5H4N4O  (cytosol)
   Genes: PFE0660c

14. purine-nucleoside_phosphorylase, EC 2.4.2.1
   Deoxyadenosine_C10H13N5O3 + Phosphate_HO4P <=> 2 Deoxy D ribose 1 phosphate + Adenine_C5H5N5  (cytosol)
   Genes: PFE0660c

15. purine-nucleoside_phosphorylase, EC 2.4.2.1
   Deoxyguanosine_C10H13N5O4 + Phosphate_HO4P <=> 2 Deoxy D ribose 1 phosphate + Guanine_C5H5N5O  (cytosol)
   Genes: PFE0660c

16. purine-nucleoside_phosphorylase, EC 2.4.2.1
   Guanosine_C10H13N5O5 + Phosphate_HO4P <=> Guanine_C5H5N5O + alpha D Ribose 1 phosphate  (cytosol)
   Genes: PFE0660c

17. purine-nucleoside_phosphorylase, EC 2.4.2.1
   Adenosine_C10H13N5O4 + Phosphate_HO4P <=> Adenine_C5H5N5 + alpha D Ribose 1 phosphate  (cytosol)
   Genes: PFE0660c

18. purine-nucleoside_phosphorylase, EC 2.4.2.1
   Phosphate_HO4P + Xanthosine_C10H12N4O6 <=> alpha D Ribose 1 phosphate + Xanthine_C5H4N4O2  (cytosol)
   Genes: PFE0660c

19. adenosine_deaminase, EC 3.5.4.4
   Deoxyadenosine_C10H13N5O3 + H_H + H2O_H2O => Deoxyinosine_C10H12N4O4 + Ammonium_H4N  (cytosol)
   Genes: PF10_0289

20. phosphoethanolamine_N-methyltransferase, EC 2.1.1.103
   Ethanolamine phosphate + 3 S Adenosylmethioninamine <=> Choline phosphate + 3 S Adenosyl L homocysteine  (cytosol)

21. adenosylhomocysteinase, EC 3.3.1.1
   S Adenosyl L homocysteine + H2O_H2O => Adenosine_C10H13N5O4 + L Homocysteine  (cytosol)
   Genes: PFE1050w

22. methionine_synthase, EC 2.1.1.13
   5 Methyltetrahydrofolate + L Homocysteine => H_H + L Methionine + 5 6 7 8 Tetrahydrofolate  (cytosol)

23. S-adenosylmethione:2-demthylmenaquinole methyltransferase (menaquinone 8), EC 2.1.1.163
   2 Demethylmenaquinol 8 + S Adenosyl L methionine => S Adenosyl L homocysteine + H_H + Menaquinol 8  (cytosol)
   Genes: PFE1115c

Genes: PF10_0322, PFE1050w, PFE1115c, PFI1090w, PF10_0053, PF10_0340, PF14_0401, PF11_0301, MAL13P1_67, PFI0380c, PF10_0289, PFE0660c